Proteasomal Pup-dependent pathway in Stackebrandtia nassauensis (strain DSM 44728 / CIP 108903 / NRRL B-16338 / NBRC 102104 / LLR-40K-21)

Class: Protein degradation

Member: Proteasome-associated ATPase, gene arc (Snas_4472), UniProt D3Q568
  Function: ATPase which is responsible for recognizing, binding, unfolding and translocation of pupylated proteins into the bacterial 20S proteasome core particle. May be essential for opening the gate of the 20S proteasome via an interaction with its C-terminus, thereby allowing substrate entry and access to the site of proteolysis. Thus, the C-termini of the proteasomal ATPase may function like a 'key in a lock' to induce gate opening and therefore regulate proteolysis.
  Evidence for the pathway: by sequence model
Member: Proteasome subunit alpha, gene prcA (Snas_4460), UniProt D3Q556
  Regulation: The formation of the proteasomal ATPase ARC-20S proteasome complex, likely via the docking of the C-termini of ARC into the intersubunit pockets in the alpha-rings, may trigger opening of the gate for substrate entry. Interconversion between the open-gate and close-gate conformations leads to a dynamic regulation of the 20S proteasome proteolysis activity.
  Location: Cytoplasm
  Function: Component of the proteasome core, a large protease complex with broad specificity involved in protein degradation.
  Evidence for the pathway: by sequence model
Member: Proteasome subunit beta, gene prcB (Snas_4461), UniProt D3Q557, EC 3.4.25.1
  Cleavage of peptide bonds with very broad specificity.
  Regulation: The formation of the proteasomal ATPase ARC-20S proteasome complex, likely via the docking of the C-termini of ARC into the intersubunit pockets in the alpha-rings, may trigger opening of the gate for substrate entry. Interconversion between the open-gate and close-gate conformations leads to a dynamic regulation of the 20S proteasome proteolysis activity.
  Location: Cytoplasm
  Evidence for the pathway: by sequence model
